Caption: Osmotic stress evokes rapid increase of Ca2+, which is perceived by OSCA1 osmosensor proteins localized at plasma membrane. Question marks in violet objects depict possible downstream components activated by OSCA1 in response to osmotic stress. Raf-like kinases are activated in response to osmotic stress likely via other uncharacterized osmosensor proteins depicted as question mark in black box. B4 Raf-like MAPKKKs phosphorylate and activate subclass I SnRK2s, which are not responsive to ABA, and in turn SnRK2s phosphorylate mRNA binding proteins, such as VCS, which forms a protein complex with the decapping proteins DCP1 and DCP2 and are involved in post-transcriptional regulation of mRNA in p-bodies. B2/B3 Raf-like MAPKKKs phosphorylate and activate subclass III SnRK2s, which are ABA-responsive. In the presence of ABA, PYR/PYL/RCAR receptors form protein complexes with PP2C, resulting in the release of subclass III SnRK2s from inhibition by PP2Cs. Subclass III SnRK2s, phosphorylate SLAC1, KAT1 and RBOHF membrane proteins, which are essential for stomatal aperture regulation. Subclass III SnRK2s phosphorylate AREB/ABF transcription factors, which in turn activate the expression of stress-responsive genes. DREB2A transcription factor is activated through an ABA-independent signalling pathway. Question mark pink box depicts plausible upstream regulators of DREB2A still unknown. Straight arrows indicate direct interaction and phosphorylation, dashed arrows (black) indicate putative interactions not fully experimentally validated in vivo, and dashed arrows (grey) depict ion flux through membrane channel proteins. Double arrowhead dashed arrow indicates association–dissociation of PP2C with SnRK2s in the absence–presence of ABA.
Paper: Role of Raf-like kinases in SnRK2 activation and osmotic stress response in plants. Norma Fàbregas, et al. Nat Commun. 2020;11:6184. PMC7712759, Fig. 3
Pathway figure: Role of Raf-like kinases in SnRK2 activation and osmotic stress response in plants
